One carbon pool by folate in Levilactobacillus brevis
Subsystem of Ankrah2021 - Genome scale metabolic model of Drosophila gut microbe Lactobacillus brevis (BioModels MODEL2002040005), a genome-scale metabolic model of Levilactobacillus brevis. It holds 4 reactions and 3 genes.

1. Methylenetetrahydrofolate dehydrogenase (NADP), EC 3.5.4.9, 1.5.1.5
   5,10-Methylenetetrahydrofolate + NADP+ <-> 5,10-Methenyltetrahydrofolate + NADPH  (cytoplasm)
   Genes: LbDm2_0344

2. Methenyltetrahydrofolate cyclohydrolase, EC 6.3.4.3, 3.5.4.9, 1.5.1.5
   H2O + 5,10-Methenyltetrahydrofolate <-> 10-Formyltetrahydrofolate + H+  (cytoplasm)
   Genes: LbDm2_0198 or LbDm2_0344

3. 5 formethyltetrahydrofolate cyclo ligase, EC 6.3.3.2
   5-Formyltetrahydrofolate + ATP -> ADP + 5,10-Methenyltetrahydrofolate + Phosphate  (cytoplasm)
   Genes: LbDm2_0365
   Note: mthfs/fau/ygfA

4. FTHFL, EC 6.3.4.3
   ATP + Formate + 5,6,7,8-Tetrahydrofolate -> 10-Formyltetrahydrofolate + ADP + Phosphate  (cytoplasm)
   Genes: LbDm2_0198